MNXR143919: reaction in the MetaNetX namespace

Reaction: UDP (MNXM1102128) + esculin (MNXM1363624) + H(+) (MNXM1) = UDP-alpha-D-glucose (MNXM1364019) + esculetin (MNXM8593)
Mass and charge balanced.
Compounds:
- UDP (MNXM1102128; chebi:58223), C9H11N2O12P2, charge -3, SMILES O=C1C=CN([C@@H]2O[C@H](COP(=O)([O-])OP(=O)([O-])[O-])[C@@H](O)[C@H]2O)C(=O)N1
- esculin (MNXM1363624; chebi:4853), C15H16O9, charge 0, SMILES O=C1C=CC2=CC(O[C@@H]3O[C@H](CO)[C@@H](O)[C@H](O)[C@H]3O)=C(O)C=C2O1
- H(+) (MNXM1; mnx:PROTON), H, charge 1, SMILES [H+]
- UDP-alpha-D-glucose (MNXM1364019; chebi:58885), C15H22N2O17P2, charge -2, SMILES O=C1C=CN([C@@H]2O[C@H](COP(=O)([O-])OP(=O)([O-])O[C@H]3O[C@H](CO)[C@@H](O)[C@H](O)[C@H]3O)[C@@H](O)[C@H]2O)C(=O)N1
- esculetin (MNXM8593; chebi:490095), C9H6O4, charge 0, SMILES O=C1C=CC2=CC(O)=C(O)C=C2O1
EC numbers: 2.4.1

The same reaction in each source database:
- MetaCyc RXN-14182: UDP-alpha-D-glucose + esculetin => esculin + UDP + H+
- ModelSEED rxn41347: UDP-glucose + Esculetin = UDP + Esculin
